Organism: Homo sapiens
Source: GO Intercell, mainclass

Members (21):
AP1G1, AP1G2, AP1M1, AP1M2, AP1S1, AP1S2, AP1S3, AP2A1, AP2A2, AP2B1, AP2M1, AP2S1, AP4E1, DAB2, GOLPH3, GOLPH3L, HIP1, HIP1R, LDLRAP1, STON1, STON2

Category: endocytosis